MNXR172624: versatile peroxidase

Reaction: catechol (MNXM731896) + H2O2 (MNXM732620) = 1,2-benzoquinone (MNXM735103) + 2 H2O (WATER)
Mass and charge balanced.
Compounds:
- catechol (MNXM731896; chebi:18135), C6H6O2, charge 0, SMILES OC1=CC=CC=C1O
- H2O2 (MNXM732620; chebi:16240), H2O2, charge 0, SMILES [H]OO[H]
- 1,2-benzoquinone (MNXM735103; chebi:17253), C6H4O2, charge 0, SMILES O=C1C=CC=CC1=O
- H2O (WATER; mnx:WATER), H2O, charge 0, SMILES [H]O[H]
EC numbers: 1.11.1.16 (versatile peroxidase)

The same reaction in each source database:
- SABIO-RK 14800: H2O2 + Catechol = 2 H2O + 1,2-Benzoquinone
